Pathway: peptidoglycan recycling
Organism: Aliivibrio salmonicida (strain LFI1238) (Vibrio salmonicida (strain LFI1238))

Class: Cell wall biogenesis

Member: N-acetylmuramic acid 6-phosphate etherase, gene murQ (VSAL_I1260), UniProt B6EJZ8, EC 4.2.1.126
  N-acetyl-D-muramate 6-phosphate + H2O = N-acetyl-D-glucosamine 6-phosphate + (R)-lactate [RHEA:26410]
  Function: Specifically catalyzes the cleavage of the D-lactyl ether substituent of MurNAc 6-phosphate, producing GlcNAc 6-phosphate and D-lactate. Together with AnmK, is also required for the utilization of anhydro-N-acetylmuramic acid (anhMurNAc) either imported from the medium or derived from its own cell wall murein, and thus plays a role in cell wall recycling.
  Evidence for the pathway: by sequence model
Member: N-acetyl-D-glucosamine kinase, gene nagK (VSAL_I1392), UniProt B6EKQ4, EC 2.7.1.59
  N-acetyl-D-glucosamine + ATP = N-acetyl-D-glucosamine 6-phosphate + ADP + H(+) [RHEA:17417]
  Function: Catalyzes the phosphorylation of N-acetyl-D-glucosamine (GlcNAc) derived from cell-wall degradation, yielding GlcNAc-6-P.
  Evidence for the pathway: by sequence model
